pyridaben
Xenopus laevis, Comparative Toxicogenomics Database, MeSH C428725

Interactions in context:
- pyridaben binds to and results in increased activity of THRA.L protein (PMID 33049310)
